Cefminox
KEGG drug group DG00567

## Class
* Antibacterial
* DG01710  beta-Lactam antibiotic
* DG01714  Cephalosporin skeleton group
* DG01488  Cephem
* DG01775  Second-generation cephalosporin

## Members
* D07642  Cefminox (INN)
* D01909  Cefminox sodium hydrate (JP18)  <JP>

## Comment
* ATC code: J01DC12
